Ligand: SYTL3
Organism: Homo sapiens
Protein name: Synaptotagmin-like protein 3

Receptors in cell-cell communication lists:
1. NRXN1 (Neurexin-1): listed by CellTalkDB, Cellinker (via LIANA), EMBRACE (via LIANA), LRdb, OmniPath ligrecextra, Ramilowski 2015, iTALK; literature supported; PMID 26198319, 32196115, 11243866